mandelate 4-monooxygenase
Rhea reaction RHEA:21716

Enzyme classification: EC 1.14.16.6, mandelate 4-monooxygenase
Equation: (S)-mandelate + (6R)-L-erythro-5,6,7,8-tetrahydrobiopterin + O2 = (S)-4-hydroxymandelate + (6R)-L-erythro-6,7-dihydrobiopterin + H2O
Left side:
- (S)-mandelate: CHEBI:17756; formula C8H7O3, charge -1; SMILES O=C([O-])[C@@H](O)c1ccccc1
- (6R)-L-erythro-5,6,7,8-tetrahydrobiopterin [sapropterin]: CHEBI:59560; formula C9H15N5O3, charge 0; SMILES C[C@H](O)[C@H](O)[C@H]1CNc2nc(N)[nH]c(=O)c2N1
- O2 [dioxygen]: CHEBI:15379; formula O2, charge 0; SMILES O=O
Right side:
- (S)-4-hydroxymandelate: CHEBI:17210; formula C8H7O4, charge -1; SMILES O=C([O-])[C@@H](O)c1ccc(O)cc1
- (6R)-L-erythro-6,7-dihydrobiopterin: CHEBI:43120; formula C9H13N5O3, charge 0; SMILES C[C@H](O)[C@H](O)[C@H]1CNC2=NC(N)=NC(=O)C2=N1
- H2O [water]: CHEBI:15377; formula H2O, charge 0; SMILES O
Reaction SMILES (left to right): O=C([O-])[C@@H](O)C1=CC=CC=C1.[H][C@]1([C@@H](O)[C@H](C)O)CNC2=C(N1)C(=O)N/C(N)=N\2.O=O>>O=C([O-])[C@@H](O)C1=CC=C(O)C=C1.C[C@H](O)[C@H](O)[C@H]1CNC2=NC(N)=NC(=O)C2=N1.[H]O[H]
Status: approved, chemically balanced.
Gene Ontology function: GO:0050481 mandelate 4-monooxygenase activity
Cross-references: MetaCyc MANDELATE-4-MONOOXYGENASE-RXN; KEGG R03794

Literature: PMID:9909
